Reaction: fluoride (MNXM1092965) + 2-Deoxy-2-fluoro-1,5-anhydro-D-fructose (MNXM165896) = 2-Deoxy-2-fluoro-alpha-D-glucopyranosyl fluoride (MNXM165897)
Not balanced or not checked.
Compounds:
- fluoride (MNXM1092965; chebi:17051), F, charge -1, SMILES [F-]
- 2-Deoxy-2-fluoro-1,5-anhydro-D-fructose (MNXM165896; sabiorkM:22996)
- 2-Deoxy-2-fluoro-alpha-D-glucopyranosyl fluoride (MNXM165897; sabiorkM:22997), C6H10F2O4, charge 0, SMILES OC[C@H]1O[C@H](F)[C@H](F)[C@@H](O)[C@@H]1O

The same reaction in each source database:
- SABIO-RK: 2-Deoxy-2-fluoro-alpha-D-glucopyranosyl fluoride = F- + 2-Deoxy-2-fluoro-1,5-anhydro-D-fructose

Names: exo-(1->4)-alpha-D-glucan lyase
EC numbers: 4.2.2.13 (exo-(1->4)-alpha-D-glucan lyase)
Source identifiers: SABIO-RK 7895
MetaNetX MNXR133533
